Neuron fate specification enabled by ctnnd2b Drer
GO-CAM causal activity model. Organism: Danio rerio.

Activities:
1. activity of ctnnd2b [mutant phenotype: PMID 37465584]
   is causally upstream of or within neuron fate specification [mutant phenotype: PMID 37465584]
2. activity of ctnnd2b [mutant phenotype: PMID 37465584]
   is causally upstream of or within swimming behavior [mutant phenotype: PMID 37465584]
3. activity of ctnnd2b [mutant phenotype: PMID 37465584]
   is causally upstream of or within locomotory exploration behavior [mutant phenotype: PMID 37465584]

Gene products: ctnnd2b